EC 3.1.3.97: 3',5'-nucleoside bisphosphate phosphatase

Class: Hydrolases (EC 3.-.-.-) > Acting on ester bonds (EC 3.1.-.-) > Phosphoric monoester hydrolases (EC 3.1.3.-)
Reaction catalysed:
- a ribonucleoside 3',5'-bisphosphate + H2O = a ribonucleoside 5'-phosphate + phosphate
Rhea reactions: a ribonucleoside 3',5'-bisphosphate + H2O = a ribonucleoside 5'-phosphate + phosphate (RHEA:43532)
Comments:
- The enzyme, characterized from the bacterium Chromobacterium violaceum, has similar catalytic efficiencies with all the bases.
- The enzyme has similar activity with ribonucleoside and 2'-deoxyribonucleoside 3',5'-bisphosphates, but shows no activity with nucleoside 2',5'-bisphosphates (cf. EC 3.1.3.7).
Cofactors recorded on its proteins: Mn(2+) (4)

Swiss-Prot proteins (4 in 4 organisms):
- Chromobacterium violaceum (strain ATCC 12472 / DSM 30191 / JCM 1249 / CCUG 213 / NBRC 12614 / NCIMB 9131 / NCTC 9757 / MK): CV_1693 (Q7NXD4)
- Escherichia coli (strain K12): rnm (P77766)
- Haemophilus influenzae (strain ATCC 51907 / DSM 11121 / KW20 / Rd): HI_1400 (P44176)
- Salmonella typhimurium (strain LT2 / SGSC1412 / ATCC 700720): rnm (O54453)
